Transport systems of one family in the Transporter Classification Database (Putative transport proteins).

Phosphate-starvation-inducible PsiE family protein of 141 aas and 4 TMSs in a 2 + 2 TMS arrangement.
  Example: PsiE of Daejeonella rubra
  Protein: WP_090707093.1 - phosphate-starvation-inducible PsiE family protein - Daejeonella rubra - 4 TMS

PsiE of 159 aas and 4 TMSs
  Example: PsiE of Marinomonas aquimarina
  Protein: WP_067207405.1 - phosphate-starvation-inducible PsiE family protein - Marinomonas aquimarina - 4 TMS

Phosphate-starvation-inducible PsiE family protein of 140 aas and 4 TM
  Example: PsiE of Methanomethylovorans hollandica
  Protein: WP_015325473.1 - phosphate-starvation-inducible PsiE family protein - Methanomethylovorans hollandica - 4 TMS

Phosphate-starvation-inducible PsiE family protein of 175 aas and 4 TMSs in a 1 + 3 TMS arrangement.
  Example: PsiE of Methylocella tundrae
  Protein: WP_134487873.1 - phosphate-starvation-inducible PsiE family protein - Methylocella tundrae - 4 TMS

Diguanylate cyclase of 173 aas and 4 TMSs in a 1 + 1 + 2 TMS arrangement.
  Example: Diguanylate cyclase of Acidihalobacter aeolianus
  Protein: AOV16085.1 - diguanylate cyclase - Acidihalobacter aeolianus - 4 TMS

Phosphate-starvation-inducible PsiE family protein of 324 aas with an N-terminal hydrophilic 180 aas followed by a shorter 4 TMS integral membrane protein domain where the TMSs are in a 1 + 3 TMS arrangement.
  Example: PsiE of Thiorhodococcus minor
  Protein: NEV64173.1 - phosphate-starvation-inducible PsiE family protein - Thiorhodococcus minor - 4 TMS

This is The Uncharacterized Prokaryotic Membrane Protein-4 (UPMP4) Family (TC 9.B.398).